Kinetic measurements of one enzymatic reaction
Homo sapiens: enzyme, APAF1 (O14727), CASP9 (P55211), APAF1 (O14727), CASP9 (P55211). Source: Mathematical modeling identifies inhibitors of apoptosis as mediators of positive feedback and bistability (PMID 16978046).
  forward direction

Reaction: Caspase-9 + Apaf-1 <-> Apaf-1-Caspase-9 complex (SABIO-RK)